casp9 (ZFIN:ZDB-GENE-030825-5)
GO-CAM causal activity model. Organism: Danio rerio.

Annotated activities:
- casp9 acts causally upstream of or within kidney development [PMID 22479191]
- casp9 acts causally upstream of or within regulation of collateral sprouting in absence of injury [PMID 24385488]
- casp9 acts causally upstream of or within positive regulation of apoptotic process [PMID 16888647]
- casp9 acts causally upstream of or within renal filtration [PMID 22479191]